MIBiG BGC0002390: zealexin A1

Organism: Zea mays (NCBI taxon 4577)
Biosynthetic class: terpene, Sesquiterpene (precursor FPP)
Locus: GPC_000007947.1, positions 33367132-34010443. Evidence linking the locus to the compound: Heterologous expression; Gene expression correlated with compound production
Annotation: completeness unknown, quality questionable.

Compounds
- zealexin A1: class Sesquiterpenoid; SMILES C1CC(C)(C)CC(C2CC=C(C(=O)O)CC2)=C1; bioactivity: antifungal; structure evidence: NMR [PMID 33106639, doi:10.1038/s41477-020-00787-9]

Genes, in cluster order
- zx5 (NP_001142188.1): cytochrome P450. predicted role: biosynthetic, additional; domains p450
- LOC100272490 (NP_001140431.1): translin. curators exclude it: cluster only contains zx5, zx6 and zx7 as shown in in-vivo expression assay
- LOC103626198 (XP_008644819.1): peroxidase N. curators exclude it: cluster only contains zx5, zx6 and zx7 as shown in in-vivo expression assay
- LOC100382880 (NP_001314933.1): uncharacterized protein LOC100382880. curators exclude it: cluster only contains zx5, zx6 and zx7 as shown in in-vivo expression assay
- LOC103626199 (XP_008644820.1): UDP-glycosyltransferase 86A1. predicted role: biosynthetic, additional; curators exclude it: cluster only contains zx5, zx6 and zx7 as shown in in-vivo expression assay
- LOC103626200 (XP_008644821.2): heavy metal-associated isoprenylated plant protein 3. curators exclude it: cluster only contains zx5, zx6 and zx7 as shown in in-vivo expression assay
- LOC100193898_rename1 (XP_008681210.1): uncharacterized protein LOC100193898 isoform X1. predicted role: transport
- LOC100193898 (NP_001346253.1): uncharacterized protein LOC100193898. predicted role: transport; curators exclude it: cluster only contains zx5, zx6 and zx7 as shown in in-vivo expression assay
- LOC100273419_rename7 (NP_001141328.1): uncharacterized protein LOC100273419 isoform 1
- LOC100273419_rename6 (XP_035823698.1): uncharacterized protein LOC100273419 isoform X5
- LOC100273419_rename5 (XP_020408751.1): uncharacterized protein LOC100273419 isoform X3
- LOC100273419_rename4 (XP_035823699.1): uncharacterized protein LOC100273419 isoform X6
- LOC100273419_rename3 (XP_035823697.1): uncharacterized protein LOC100273419 isoform X4
- LOC100273419_rename2 (XP_008681441.1): uncharacterized protein LOC100273419 isoform X2
- LOC100273419_rename1 (XP_008681439.1): uncharacterized protein LOC100273419 isoform X1
- LOC100273419 (NP_001347178.1): uncharacterized protein LOC100273419 isoform 2. curators exclude it: cluster only contains zx5, zx6 and zx7 as shown in in-vivo expression assay
- zx6 (NP_001141366.1): cytochrome P450. predicted role: biosynthetic, additional; domains p450
- LOC100502279 (NP_001183685.1): uncharacterized protein LOC100502279. curators exclude it: cluster only contains zx5, zx6 and zx7 as shown in in-vivo expression assay
- zx7 (XP_020393230.1): cytochrome P450. predicted role: biosynthetic, additional; domains p450

References: PMID 33106639, doi:10.1038/s41477-020-00787-9